Ortholog: major intrinsically disordered Notch2-binding receptor 2
KEGG ortholog K24830
Symbol: MINAR2

Diseases:
* Deafness, autosomal recessive (H00605)

Functional classification:
* KEGG Orthology (KO) > Brite Hierarchies > Protein families: signaling and cellular processes > Domain-containing proteins not elsewhere classified
* Domain-containing proteins not elsewhere classified > Other domain-containing proteins > Others

Genes in model organisms:
* Homo sapiens (human): MINAR2
* Mus musculus (house mouse): Minar2
* Rattus norvegicus (rat): Minar2
* Danio rerio (zebrafish): minar2

References:
* Ho RX et al. Loss of MINAR2 impairs motor function and causes Parkinson's disease-like symptoms in mice. Brain Commun 2:fcaa047 (2020) doi:10.1093/braincomms/fcaa047
